Text mining of the figure suggests these Homo sapiens genes: ICAM1, CTNNB1, TNF, CXCL12, VEGFA, SRC, HMGB1, TLR4, ACE2, NLRP3, IFNR
Text mining of the figure suggests these Mus musculus genes: Ctnnb1, Tnf, Ve, Cxcl12, Vegfa, Src, ras, Hmgb1, Tlr4, Ace2, Nlrp3

Caption: Potential mechanisms underlying the pathogenesis of SARS-CoV-2 induced endothelial dysfunction. (A) Reactive oxygen species (ROS) and oxidative stress: in COVID-19 patients, the stimulated NADPH oxidase induced by TNF-α leads to ROS accumulation. Additionally, elevated IFN reduces expression of functional ACE2 leading to imbalanced RAS signaling and increased ROS. Excessive ROS generation then disturbs vascular tone and increases endothelial permeability; (B) The VEGFA/VEGFR2 pathway: inflammatory cytokines can activate the VEGFA/VEGFR2 signaling that promotes the phosphorylation of endothelial adhesion molecules and eNOS by activating the corresponding kinases, thereby increasing vascular permeability; or (C) The HMGB1-RAGE/TLR4 pathway: the binding of HMGB1 to RAGE or TLR4 up-regulates adhesion molecules and chemokines mainly through MAPK and NFκB pathway, respectively, thereby promoting vascular leakiness. In addition, the property of HMGB1 to rupture lysosomal membrane could activate inflammasome that eventually leads to pyroptosis of ECs. Black solid lines indicate direct binding or interaction, pink solid or dash lines indicate activation or stimulation, green solid or dash lines indicate inhibition, and black dash lines indicate a consequence.
Paper: Endothelial contribution to COVID-19: an update on mechanisms and therapeutic implications. Zhangjing Ma, et al. J Mol Cell Cardiol. 2022 Mar;164:69-82. PMC8610843, F3
Pathway figure: Endothelial contribution to COVID-19: an update on mechanisms and therapeutic implications
